Regulon: NifA regulon
Species: Bradyrhizobium japonicum USDA 110
Database: RegPrecise 3
Biological process: Nitrogen fixation
Regulator family: Fis
Regulator locus tag: blr2037
Regulog: NifA - Rhizobiales
Regulator type: Transcription factor
Regulation mode: activator
Size: 26 genes in 13 operons
Method: comparative genomics reconstruction; positions are relative to the first gene's start codon

Regulated operons:
Operon nifA
  Site: TGTCATCTCGTCAACA at -39 (score 3.8)
  nifA (blr2037): Nitrogen fixation transcriptional regulator NifA, Fis family
Operon groES3-groEL
  Site: TGTCATTTTCACGACA at -194 (score 3.9)
  groES3 (bll2060): Heat shock protein 60 family co-chaperone GroES
  groEL (bll2059): Heat shock protein 60 family chaperone GroEL
Operon nifD-nifK-nifE-nifN-nifX-PF03270-PF05082-fdxB
  Site: TGTCGGATTCGCAACA at -155 (score 5.1)
  nifD (blr1743): Nitrogenase (molybdenum-iron) alpha chain (EC 1.18.6.1)
  nifK (blr1744): Nitrogenase (molybdenum-iron) beta chain (EC 1.18.6.1)
  nifE (blr1745): Nitrogenase FeMo-cofactor scaffold and assembly protein NifE
  nifN (blr1746): Nitrogenase FeMo-cofactor scaffold and assembly protein NifN
  nifX (blr1747): Nitrogenase FeMo-cofactor carrier protein NifX
  PF03270 (blr1748): Conserved hypothetical protein, probably related to nitrogen fixation protein
  PF05082 (bsr1749): Conserved hypothetical protein, probably related to nitrogen fixation protein
  fdxB (bsr1750): Nitrogenase specific ferredoxin III protein FdxB
Operon iscN
  Site: TGTCAGGAACCCGACA at -116 (score 5.2)
  iscN (blr1755): Fe-S cofactor nitrogenase synthesis protein IscN
Operon nifW
  Site: TGTCGCATTTGCCACG at -495 (score 4.3)
  nifW (blr1771): Nitrogenase stabilizing/protective protein NifW
Operon cpxP-cpxR
  Site: TATGGCGATGCCGACA at -265 (score 4)
  cpxP (blr2144): Cytochrome P450 protein CpxP
  cpxR (blr2145): Putative cytochrome P450 hydroxylase
Operon cpx1
  Sites: TGTCGGCATTGAGACT at -129 (score 4.3); TGCCAGAAACCTGACA at -110 (score 4.2)
  cpx1 (blr2143): Cytochrome P450-family protein
Operon hupS-hupL-hupC
  Sites: CGTCGAAAACTGGACA at -186 (score 3.8); CGTAACGCTGGCGACA at -34 (score 3.8)
  hupS (blr1720): Uptake hydrogenase small subunit precursor (EC 1.12.99.6)
  hupL (blr1721): Uptake hydrogenase large subunit (EC 1.12.99.6)
  hupC (blr1722): Ni,Fe-hydrogenase I cytochrome b subunit
Operon rpoN
  Site: TGTCTGAGTGGCGGCA at -376 (score 4.2)
  rpoN (blr1883): RNA polymerase sigma-54 factor RpoN
Operon fdxN
  Site: TTTCGAGCTCGCTACA at -257 (score 3.6)
  fdxN (bll1075): 4Fe-4S ferredoxin, nitrogenase-associated
Operon fixR
  Sites: TGTCTTGAATGCGCCA at -126 (score 3.9); TTCCGCGTGCGCGACA at -106 (score 3.8)
  fixR (blr2036): Oxidoreductase, short chain dehydrogenase/reductase family
Operon modA-modB-modC
  Sites: TGTCAGCTTGCCGACC at -215 (score 4.5); TGTCGGAAATCCGACA at -195 (score 5.6)
  modA (blr6951): Molybdenum ABC transporter, substrate-binding protein ModA (TC 3.A.1.8.1)
  modB (blr6952): Molybdate ABC transporter, permease protein
  modC (blr6953): Molybdate ABC transporter, ATP-binding protein
Operon modB
  Sites: TGTCCGCTTGGAAACA at -369 (score 4); TGCCAGAAACCTGACA at -349 (score 4.2)
  modB (blr1719): Molybdate ABC transporter, permease protein
